Regulog: Zur - Pseudomonadaceae
Species: Pseudomonadaceae
Database: RegPrecise 3
Biological process: Zinc homeostasis
Effector: Zinc ion, (Zn2+)
Regulator family: FUR
Regulator type: Transcription factor
Regulation mode: repressor
Genomes: Azotobacter vinelandii AvOP (12 genes); Pseudomonas putida KT2440 (15 genes); Pseudomonas aeruginosa PAO1 (17 genes); Pseudomonas fluorescens Pf-5 (21 genes); Pseudomonas syringae pv. tomato str. DC3000 (11 genes); Pseudomonas stutzeri A1501 (10 genes); Pseudomonas entomophila L48 (16 genes); Pseudomonas mendocina ymp (12 genes)
Most common sites: AACAGGTAACATAATAACGTCTC, GAGACGTTATTATGTTACCTGTT, AAAATGTTATATAGTTTCATCCT, CTTTTGTTATGTTATAACACATA, AAAATGTTATGTTATAACTATAA, AACTCGTTATAACGTAACAAAAC

Regulated gene orthologs, most conserved first:
- yciC (Putative metal chaperone, GTPase of COG0523 family): 8 of 8 genomes (Avin_22980, PP5361, PA5535, PFL_6173, PSPTO5526, PST_3604, PSEEN5513, Pmen_4536)
- PF08856 (hypothetical protein): 8 of 8 genomes (Avin_22990, PP5360, PA5534, PFL_6172, PSPTO5525, PST_3605, PSEEN5512, Pmen_4535)
- zbp (Predicted zinc-binding protein): 8 of 8 genomes (Avin_06650, PP0508, PA4063, PFL_5528, PSPTO0683, PST_0827, PSEEN0582, Pmen_3863)
- zur (Zinc uptake regulation protein ZUR): 8 of 8 genomes (Avin_00840, PP0119, PA5499, PFL_0078, PSPTO5267, PST_0043, PSEEN0072, Pmen_4496)
- znuC (Zinc ABC transporter, ATP-binding protein ZnuC): 8 of 8 genomes (Avin_00850, PP0118, PA5500, PFL_0077, PSPTO5266, PST_0042, PSEEN0071, Pmen_4497)
- znuB (Zinc ABC transporter, inner membrane permease protein ZnuB): 8 of 8 genomes (Avin_00860, PP0117, PA5501, PFL_0076, PSPTO5265, PST_0041, PSEEN0070, Pmen_4498)
- znuA (Zinc ABC transporter, periplasmic-binding protein ZnuA): 8 of 8 genomes (Avin_00830, PP0120, PA5498, PFL_0079, PSPTO5268, PST_0044, PSEEN0073, Pmen_4495)
- folE2 (GTP cyclohydrolase I (EC 3.5.4.16) type 2): 7 of 8 genomes (Avin_29210, PP3324, PA5539, PFL_6177, PSPTO2578, PSEEN5515, Pmen_4538)
- PA5537 (hypothetical protein): 6 of 8 genomes (Avin_29230, PP5362, PA5537, PFL_6175, PSPTO5527, PSEEN5514)
- dksA2 (C4-type zinc finger protein, DksA/TraR family): 6 of 8 genomes (Avin_22970, PA5536, PFL_6174, PST_3603, PSEEN3118, Pmen_4537)
- can (Carbonic anhydrase (EC 4.2.1.1)): 5 of 8 genomes (Avin_29200, PA5540, PFL_6182, PSPTO2579, PSEEN3120)
- omr (Zinc-regulated outer membrane receptor): 4 of 8 genomes (PP1446, PA0781, PFL_4912, PSEEN1173)
- rpmE2 (LSU ribosomal protein L31p): 4 of 8 genomes (PA3601, PFL_4896, PST_1798, PSEEN1181)
- PA4838 (membrane protein-like protein): 4 of 8 genomes (PA4838, PSPTO2580, PST_2941, PSEEN2389)
- pyrC2 (Dihydroorotase (EC 3.5.2.3)): 4 of 8 genomes (PA5541, PFL_6183, PSEEN3119, Pmen_4541)
- amiA (N-acetylmuramoyl-L-alanine amidase (EC 3.5.1.28)): 3 of 8 genomes (Avin_29220, PA5538, PFL_6176)
- hisI2 (Phosphoribosyl-AMP cyclohydrolase (EC 3.5.4.19)): 3 of 8 genomes (PP3320, PFL_6181, Pmen_4539)
- yciC2 (Putative metal chaperone, GTPase of COG0523 family): 3 of 8 genomes (PP5359, PFL_6171, PSEEN5511)
- rpmJ (LSU ribosomal protein L36p): 2 of 8 genomes (PA3600, PFL_3806)
- PP3321 (hypothetical protein): 1 of 8 genomes (PP3321)
- hemB2 (Porphobilinogen synthase (EC 4.2.1.24)): 1 of 8 genomes (PP3322)
- yciC3 (Putative metal chaperone, GTPase of COG0523 family): 1 of 8 genomes (PP3323)
- znuC2 (Zinc ABC transporter, ATP-binding protein ZnuC): 1 of 8 genomes (PFL_6178)
- znuB2 (Zinc ABC transporter, inner membrane permease protein ZnuB): 1 of 8 genomes (PFL_6179)
- znuA2 (Zinc ABC transporter, periplasmic-binding protein ZnuA): 1 of 8 genomes (PFL_6180)
- DUF37 (Protein of unknown function DUF37): 1 of 8 genomes (Pmen_4540)
